VERY-LONG-CHAIN-FATTY-ACYL-COA (cpd28320) in ModelSEED biochemistry

formula C44H75N7O17P3RS, charge -4; SMILES *CCCCCCCCCCCCCCCCCCCCCCC(=O)SCCNC(=O)CCNC(=O)[C@H](O)C(C)(C)COP(=O)([O-])OP(=O)([O-])OC[C@H]1O[C@@H](n2cnc3c(N)ncnc32)[C@H](O)[C@@H]1OP(=O)([O-])[O-]

Synonyms: a very-long-chain fatty acyl-CoA; a very-long-chain fatty acyl-coenzyme A

MetaCyc VERY-LONG-CHAIN-FATTY-ACYL-COA

Formed in:
- NADP + CoA + Very-Long-Chain-Aldehydes <=> NADPH + H+ + VERY-LONG-CHAIN-FATTY-ACYL-COA (rxn20882, EC 1.2.1.50)
- Malonyl-CoA + Fatty-Acyl-CoA <=> CoA + CO2 + VERY-LONG-CHAIN-FATTY-ACYL-COA (rxn20890)
- ATP + CoA + Very-long-chain-fatty-acids <=> PPi + AMP + VERY-LONG-CHAIN-FATTY-ACYL-COA (rxn40564, EC 6.2.1.3)
- Malonyl-CoA + Long-Chain-Acyl-CoAs <=> CoA + CO2 + VERY-LONG-CHAIN-FATTY-ACYL-COA (rxn41116)
Consumed in:
- 2 NADPH + 2 H+ + VERY-LONG-CHAIN-FATTY-ACYL-COA <=> 2 NADP + CoA + Very-Long-Chain-Alcohols (rxn27019, EC 1.2.1.-)
- Phytosphingosine + VERY-LONG-CHAIN-FATTY-ACYL-COA <=> CoA + H+ + Phytoceramides (rxn48464)
- VERY-LONG-CHAIN-FATTY-ACYL-COA + a phytosphingosine <=> CoA + H+ + a very-long-chain phytoceramide (rxn58362)
- Sphingoids + VERY-LONG-CHAIN-FATTY-ACYL-COA <=> CoA + H+ + a very-long-chain ceramide (rxn58548)